# BAS1 regulon (part 1 of 2)

Organism: Saccharomyces cerevisiae S288c
Source: YEASTRACT+
Targets: 3815 genes: 196 with DNA binding evidence, 3754 with expression evidence, 135 with both
Sign: positive means that the factor raises the gene's expression

EMSA (direct evidence; Daignan-Fornier 1992, PMID 1495962). Strain S288c. Condition: in vitro. Genes bound (1):
ADE8

DNA footprinting (direct evidence; Daignan-Fornier 1992, PMID 1495962). Strain S288c. Condition: in vitro. Genes bound (1):
ADE2

Chip-on-chip (direct evidence; Harbison 2004, PMID 15343339). Strain S288c. Condition: SC medium; mid-log phase. Genes bound (17):
YBP1, ATG12, HIS4, TVP23, IES5, STR3, COY1, YKL177W, SHM2, AFG2, MRPS17, GCV2, ADE4, BDH1, GCV3, IST2, RFC5

ChIP (direct evidence; Som 2005, PMID 16215179). Strain S288c. Condition: Exponential-phase cells cultivated in SC growth medium without adenine. Genes bound (6):
HIS4, ADE57, ARN1, ADE16, ADE4, ADE1

ChIP (direct evidence; Som 2005, PMID 16215179). Strain S288c. Genes bound (1):
ADE2

Chip-on-chip (direct evidence; Workman 2006, PMID 16709784). Strain S288c. Genes bound (15):
GCV1, MET6, IES5, ADE6, TRZ1, MTD1, SHM2, YMR187C, MRPS17, GCV2, SGS1, SPG5, ADE4, BOL3, GCV3

ChIP (direct evidence; Koehler 2007, PMID 17573544). Strain S288c. Genes bound (1):
POL1

ChIP (direct evidence; Pinson 2009, PMID 19528318). Strain ade16 ade17 double mutant. Condition: SDcasaWAU medium. Genes bound (4):
PHO5, ADE6, IME2, PHO84

ChIP (direct evidence; Goh 2010, PMID 20098497). Strain S288c. Condition: in vitro. Genes bound (9):
HIS4, CEM1, MET6, TRZ1, SHM2, MRPS17, SGS1, ZRC1, GCV3

ChIP (direct evidence; Goh 2010, PMID 20098497). Strain S288c. Genes bound (9):
TPN1, ADE6, YCH1, CFD1, SRY1, ORM2, ADE17, ADE4, ADE2

ChIP-seq (direct evidence; Zhu 2015, PMID 26245832). Strain S288c. Condition: YPA. Genes bound (31):
SES1, ADE8, SIZ1, HIS1, CEM1, YER091C-A, IES5, ADE57, OSH7, URA2, SRY1, JEN1, TRZ1, MTD1, CIS1, ILV5, ATG33, YLR358C, GID8, GAT2, MRPS17, GCV2, ZRC1, ADG3, POP1,
ADE2, CUP9, HED1, BDH2, BUD14, KIN3

EMSA (direct evidence; Springer 1996, PMID 8939895). Strain S288c. Condition: in vitro. Genes bound (1):
HIS7

Chip-on-chip (direct evidence; Lee 2002, PMID 12399584). Strain S288c. Condition: YPD medium; mid-log phase. Genes bound (101):
MMS4, YCL065W, HIS4, YCR018C-A, MAK32, HTL1, SRF1, RMD1, MLG1, GCV1, DAS2, YFT2, ADE8, SIZ1, YDR521W, NPR2, GLY1, YEL045C, IES6, GDA1, PRE1, CEM1, RPS24A, MET6, YER091C-A,
IES5, SNO3, SNZ3, YGL235W, TPN1, RPL1B, CDC20, ADE6, PSD2, QCR9, YCH1, ADE3, HIS5, HOP1, CFD1, GSH1, LSB6, COS9, SRY1, JEN1, OAC1, LHS1, YKL033W-A, TCD2, TOF2,
RHO4, TRZ1, MTD1, SHM2, REX2, FRS1, RPL22A, PER33, APC2, YSH1, ORM2, YLR358C, ADE13, CAT2, ATP25, ADE17, DPI35, RTP1, HSC82, YMR187C, MRPS17, GCV2, SGS1, SPG5, ZRC1,
ADG3, ADE4, SRP1, PYP1, IDP3, YOL024W, PHO80, ADE2, YOR268C, PAC1, TPO4, VIK1, YPL251W, VTC3, CTF19, GRS2, MSS18, FLC2, YAL045C, GCV3, YBL029W, OLA1, SNR37, SNR61, SNR70,
YNCB0007W

Chip-on-chip (direct evidence; Harbison 2004, PMID 15343339). Strain S288c. Condition: YPD medium; mid-log phase. Genes bound (35):
YBR099C, GCV1, ADE8, SIZ1, CEM1, MET6, SNO3, SNZ3, MTO1, ADE57, TPN1, ADE6, ADE3, JEN1, TRZ1, MTD1, MNL2, REX2, FRS1, RPL22A, YLR358C, ADE13, ADE17, HSC82, YMR187C,
ZRC1, ADG3, ADE2, YOR268C, PAC1, VIK1, YPL251W, VTC3, CTF19, YAL045C

ChIP-exo (direct evidence; Rossi 2021, PMID 33692541). Strain BY4741. Condition: YPD medium, 25.C. Genes bound (78):
RAD16, TEF2, HIS4, BIK1, PTP1, SSB1, YDL129W, GAL3, SNQ2, GCV1, ENA5, SND1, ADE8, STE14, DFM1, ARB1, PHM8, HIS1, IES5, ADE57, RNR4, TDH3, ENO2, RNR3, RGI2,
VHR1, RPS21B, LCB3, URA2, YJL027C, RSM7, YJR115W, PIR1, YKR041W, UTH1, MTD1, TPO1, ISA1, SHM2, REX2, RSO55, CTS1, YLR287C, NTE1, HUG1, YML053C, NAT4, MOT3, ADE17, GID8,
MRPS17, GCV2, ZRC1, PRM15, ADE4, ATM1, POP1, YOL085C, PHM7, ADE2, ATG40, PDR5, YOR268C, FSH3, PUT4, GUP2, SUT2, YPR015C, TEF1, BDH2, GCV3, PTA1, YBL029C-A, SIP4, ARG3,
YGR146C-A, YLR285C-A, COA2

lacZ - wt vs TF mutant (indirect evidence; Daignan-Fornier 1992, PMID 1495962). Strain S288c. Condition: Cells cultivated in SD growth medium supplemented with 0.3 mM adenine. Genes positively regulated (1):
ADE57

lacZ - wt vs TF mutant (indirect evidence; Daignan-Fornier 1992, PMID 1495962). Strain S288c. Condition: Cells cultivated in SD growth medium. Genes positively regulated (1):
ADE1

lacZ - wt vs TF mutant (indirect evidence; Gardocki 2005, PMID 15755922). Strain S288c. Condition: SC medium; mid-log phase. Genes positively regulated (1):
PIS1

Northern blot - wt vs TF mutant (indirect evidence; Subramanian 2005, PMID 15948949). Strain S288c. Condition: Minimal B medium upon glycine removal. Genes negatively regulated (20):
FLO9, HIS4, ADE8, MET6, ADE57, MUP1, ADE3, QDR2, ADE16, SHM2, SAM1, YLR349W, SNZ1, ADE4, MDH2, ADE2, SSU1, GDH3, BDH1, GCV3

Microarray analysis - wt vs TF mutant (indirect evidence; Subramanian 2005, PMID 15948949). Strain S288c. Genes regulated, sign not stated (8):
GCV1, URA1, MTD1, YLR122C, GCV2, ADE12, HIS3, ADE1

Northern blot - wt vs TF mutant (indirect evidence; Subramanian 2005, PMID 15948949). Strain S288c. Condition: Minimal B medium upon glycine removal. Genes positively regulated (2):
MET3, ADE17

lacZ - wt vs TF mutant (indirect evidence; Koehler 2007, PMID 17573544). Strain S288c. Condition: medium lacking adenine (derepressing conditions). Genes positively regulated (2):
ADE57, ADE4

lacZ - wt vs TF mutant (indirect evidence; Tsoi 2009, PMID 19224916). Strain BY4743. Condition: SDC medium. Genes positively regulated (2):
GLY1, SHM2

lacZ - wt vs TF mutant (indirect evidence; Tsoi 2009, PMID 19224916). Strain BY4743. Condition: SDC medium supplemented with L-serine. Genes positively regulated (2):
GLY1, SHM2

lacZ - wt vs TF mutant (indirect evidence; Tsoi 2009, PMID 19224916). Strain BY4743. Condition: SDC medium supplemented with formate. Genes positively regulated (1):
SHM2

lacZ - wt vs TF mutant (indirect evidence; Tsoi 2009, PMID 19224916). Strain BY4743. Condition: SDC medium supplemented with glycine. Genes positively regulated (1):
SHM2

Northern blot - wt vs TF mutant (indirect evidence; Joo 2009, PMID 19525417). Strain S288c. Condition: SC medium w/o histidine. Genes positively regulated (2):
HIS4, ADE3

Microarray analysis - wt vs TF mutant (indirect evidence; Reimand 2010, PMID 20385592). Strain S288c. Condition: YPD medium; mid-log phase. Genes positively regulated (3):
YML094C-A, YML009W-B, YML009C-A

Microarray analysis - wt vs TF mutant (indirect evidence; Reimand 2010, PMID 20385592). Strain S288c. Condition: YPD medium; mid-log phase. Genes negatively regulated (3):
YDR034C-D, YGR161C-D, YDR210C-D

Proteomics - wt vs TF mutant (indirect evidence; Fendt 2010, PMID 21119627). Strain S288c. Condition: YPD medium; mid-log phase. Genes negatively regulated (6):
PGI1, PGK1, HXK2, ENO2, IDH1, IDH2

Proteomics - wt vs TF mutant (indirect evidence; Fendt 2010, PMID 21119627). Strain S288c. Condition: YPD medium; mid-log phase. Genes positively regulated (2):
SOL3, ACO2

Microarray analysis - wt vs TF mutant (indirect evidence; Servant 2012, PMID 22379133). Strain S288c. Condition: conditions of severe adenine starvation. Genes positively regulated (14):
ARO10, TIR1, BTN2, RPI1, OPT1, ANB1, DAN1, URA1, CWP1, PTR2, SSA2, INA1, PLB2, TAT1

Northern blot - wt vs TF mutant (indirect evidence; Servant 2012, PMID 22379133). Strain S288c. Condition: adenine depletion. Genes negatively regulated (1):
PHO84

GFP - wt vs TF mutant (indirect evidence; Chubukov 2012, PMID 22416120). Strain S288c. Condition: adenine depletion. Genes positively regulated (9):
ADE8, ADE57, ADE6, ADE13, ADE17, ADE4, ADE12, ADE2, ADE1

Microarray analysis - wt vs TF mutant (indirect evidence; Weiner 2012, PMID 22912562). Strain S288c. Condition: Diamide exposure-45min. Genes positively regulated (30):
TKL2, ADH5, GLK1, TPS2, GLC3, SPI1, HXK1, STF2, CTT1, MUP3, RTC3, OM45, SGA1, HSP104, GSY2, MSC1, TSL1, RPM2, FET3, PGM2, ALD3, GAD1, GTO3, YGP1, PBI2,
GCY1, USV1, GPH1, BDH2, TDH1

Microarray analysis - wt vs TF mutant (indirect evidence; Weiner 2012, PMID 22912562). Strain S288c. Condition: Diamide exposure-45min. Genes negatively regulated (11):
RPS6B, PGK1, TPK1, BNA1, RPL43B, ELO3, PHO84, ERG6, RRT8, GRE1, UGA2

Microarray analysis - wt vs TF mutant (indirect evidence; Weiner 2012, PMID 22912562). Strain S288c. Condition: Diamide exposure-90min. Genes negatively regulated (7):
FUS1, RPL39, RPS5, PRM1, AGA1, RPL32, FUS3

Microarray analysis - wt vs TF mutant (indirect evidence; Weiner 2012, PMID 22912562). Strain S288c. Condition: Diamide exposure-15min. Genes negatively regulated (21):
CIT2, NAT1, PHO8, RPS2, PHO81, HXT1, GRE3, CDC12, SUC2, STB6, UTH1, AAT2, PUT1, PRE8, DYN3, PSE1, SUN4, SSK2, RAD17, HHO1, PRP6

Microarray analysis - wt vs TF mutant (indirect evidence; Weiner 2012, PMID 22912562). Strain S288c. Condition: Diamide exposure-90min. Genes positively regulated (5):
ARO10, TSA2, HSP12, MET3, SNZ1

Microarray analysis - wt vs TF mutant (indirect evidence; Weiner 2012, PMID 22912562). Strain S288c. Condition: Diamide exposure-15min. Genes positively regulated (3):
EMI2, RIM4, BOP2

Microarray analysis - wt vs TF mutant (indirect evidence; Weiner 2012, PMID 22912562). Strain S288c. Condition: Diamide exposure-60min. Genes positively regulated (12):
HSP31, STL1, SOD2, IBA57, KTR2, ECM4, GTT2, AHP1, TSA1, FET4, GRE2, OYE3

Microarray analysis - wt vs TF mutant (indirect evidence; Weiner 2012, PMID 22912562). Strain S288c. Condition: Diamide exposure-60min. Genes negatively regulated (3):
RPI1, INO1, MEF2

Microarray analysis - wt vs TF mutant (indirect evidence; Weiner 2012, PMID 22912562). Strain S288c. Condition: YPD medium; mid-log phase. Genes positively regulated (1):
APE1

Northern blot - wt vs TF mutant (indirect evidence; Saint-Marc 2015, PMID 25893566). Strain S288c. Condition: SD medium + 0.13 mM methionine + 0.30 mM adenine + 0.06 mM histidine + 0.40 mM leucine + 0.30 mM uracil. Genes positively regulated (1):
SHM2

RNA-seq - wt vs TF mutant (indirect evidence; Zhu 2015, PMID 26245832). Strain S288c. Condition: YPA. Genes positively regulated (12):
DFP3, PSA1, MRH1, DSE1, SCW11, SPG1, DSE2, CTS1, GSR1, YGP1, SUN4, MRA1

RNA-seq - wt vs TF mutant (indirect evidence; Zhu 2015, PMID 26245832). Strain S288c. Condition: YPA. Genes negatively regulated (6):
AIT1, ICL1, PCK1, IMP2, RTT106, SPS4

Northern blot - wt vs TF mutant (indirect evidence; Pinson 2019, PMID 30860478). Strain BY4742. Condition: SDcasaWU, adenine depletion. Genes positively regulated (4):
BNA6, PHO84, ADE17, BNA4

 (Arndt 1987, PMID 3303332). Strain S288c. Genes regulated, sign not stated (1):
HIS4

RT-PCR - wt vs TF mutant (indirect evidence; PMID 37175754). Strain BY4742. Condition: SC medium Pi depletion. Genes positively regulated (1):
BNA6

RT-PCR - wt vs TF mutant (indirect evidence; PMID 37175754). Strain BY4742. Condition: SC medium no adenine. Genes negatively regulated (1):
PNC1

RT-PCR - wt vs TF mutant (indirect evidence; PMID 37175754). Strain BY4742. Condition: SC medium Pi depletion. Genes negatively regulated (1):
BNA1

lacZ - wt vs TF mutant (indirect evidence; Stotz 1993, PMID 8299166). Strain S288c. Condition: histidine starvation. Genes positively regulated (1):
ADE2

lacZ - wt vs TF mutant (indirect evidence; Rolfes 1997, PMID 9148957). Strain S288c. Condition: derepressing conditions (no Ade). Genes positively regulated (1):
ADE57

lacZ - wt vs TF mutant (indirect evidence; Denis 1998, PMID 9749667). Strain L3079. Condition: SD medium low adenine. Genes positively regulated (3):
GCV1, MTD1, SHM2

lacZ - wt vs TF mutant (indirect evidence; Denis 1998, PMID 9749667). Strain L3079. Condition: SD medium. Genes positively regulated (1):
GLN1

Proteomics - wt vs TF mutant (indirect evidence; Denis 1998, PMID 9822821). Strain L3079. Condition: SD media, mid-exponential. Genes positively regulated (7):
HIS4, HIS1, ADE3, URA1, ADE13, ADE17, ADE1

lacZ - wt vs TF mutant (indirect evidence; Denis 1998, PMID 9822821). Strain L3079. Condition: SD media, mid-exponential. Genes positively regulated (7):
URA3, ADE6, URA1, ADE13, ADE17, ADE4, ADE12

Northern blot - wt vs TF mutant (indirect evidence; Denis 1998, PMID 9822821). Strain L3079. Condition: SD media+adenine, mid-exponential. Genes positively regulated (2):
ADE3, ADE17

Northern blot - wt vs TF mutant (indirect evidence; Denis 1998, PMID 9822821). Strain L3079. Condition: SD media, mid-exponential. Genes positively regulated (2):
ADE3, ADE17

lacZ - wt vs TF mutant (indirect evidence; Denis 1998, PMID 9822821). Strain L3079. Condition: SD media+adenine, mid-exponential. Genes positively regulated (2):
ADE13, ADE17

Microarray analysis - WT vs TF Deletion (indirect evidence; Reimand 2010, PMID 20385592). Strain BY4741; S288C; R1158. Condition: Standard YPD conditions Dataset ewxtracted from The Longhorn Array Database (LAD). Transcription factor gene deletion. Genes positively regulated (717):
YBR089W, FES1, YMC2, GRS1, OPY1, SHE3, SUP45, MRPS9, ARA1, RIB7, IFA38, TYR1, RPS6B, GDT1, RPS9B, RPL21A, MSI1, KTR4, GPX2, ISW1, HIS7, DUT1, TSC10, EFM2, APM3,
PHO89, CHA1, KRR1, PEX34, APA1, RRP7, HIS4, MRPL32, YCP4, RVS161, RPS14A, BUD23, YCR049C, GCS1, NOP6, TRM8, NUS1, RPL35A, CCT4, RPL35B, RDI1, PPH21, GET3, RPS16B, RPL13A,
RPL31A, BRE1, UBC9, NAT1, ARP2, GCV1, ARO3, PAA1, RRP1, RLI1, GRX3, BMH2, TVP15, TRM1, DPB4, ACL4, HMO1, ATC1, YDR187C, UME6, YDR209C, HTB1, HTA1, MRPL7, SWM1,
BFR2, MRPL35, YDR327W, GPI8, SVF1, MRP1, TRP4, CDC40, DXO1, VPS74, SAC7, RPT3, HPT1, YDR417C, TIF35, RPS17B, RPS18A, RPL27B, RPL12A, VMA8, RAD23, YEL014C, TIR1, SMB1, CHZ1,
YPT31, ARB1, CAJ1, TPA1, HIS1, RPL34A, CEM1, THO1, VHR2, ALD5, TRP2, PUP3, UBC6, RPS8B, GLO3, RPS26B, SPT15, OXA1, MYG1, MDJ1, RPN11, YFR006W, UBP6, CDC14, PTR3,
RPL2A, CDC26, IRC5, GUS1, ADE57, TAN1, EMC4, YIP4, INO80, ARO2, MRM2, RPL1B, RPS2, TAF6, NSA1, ARC1, RPL28, YGK1, SRM1, DBP3, RPL7A, ERV14, RPT6, OCH1, RPL24A,
CKB1, KAP122, EFM5, MCY1, VMA7, YGR026W, RPS25A, TIM21, YGR035C, ORM1, SCM4, ADE6, RPL11B, PIL1, CLB1, YGR114C, RPS23A, PHB1, PRE9, RPL24B, NSR1, YGR160W, CLC1, YGR176W, HGH1,
ADE3, CIR1, SER2, ZPR1, YGR219W, MRPL9, NOP19, PUP2, COQ6, APL6, RTT102, RNH70, CAB4, ZUO1, EFM1, SBP1, RPL8A, RPS20, YLF2, MRP4, LAG1, RPL14B, TIM10, RPL27A, ARD1,
RRM3, GAR1, TRR2, GGA2, NSG1, CRP1, RTT107, RPN10, PPX1, RPS4B, RPL16A, AYR1, HIS5, MOB1, SEC28, MAM33, RPL34B, MMF1, AGE2, TIM44, RPL2B, DOT5, RPS22A, ATG27, RPL17B,
RPA34, SFH5, MTC1, ALB1, CCT7, CCT8, SUI2, ILV3, SSC1, RFC2, HAM1, LIA1, YJR071W, CDC11, RPS5, XPT1, TTI2, RPS4A, BAT2, URA1, YRA2, SAC1, ADD66, YKT6, PRS1,
RPL17A, RPS27A, RPT1, SHE2, OAC1, SBA1, KTI12, AAT1, MMO1, PHD1, YKL036C, UGP1, YKL030W, MAE1, MRT4, CAP1, SFT1, VPS1, MRPL13, RSC4, YPT52, RPC37, NAP1, TRM2, RPS21A,
MTD1, RPF2, RPL40B, LDB18, RPL8B, YLL037W, HIF1, DPS1, SOF1, DRS1, RTT109, NSE1, PAM18, MEU1, SED5, ADE16, RPL15A, MLO50, SPT8, SHM2, FRS1, RPL22A, BUD28, RFU1, RPL10,
YLR076C, ALT1, XDJ1, ICT1, ERG27, YLR101C, APC2, DIP2, RKM5, ACF2, STM1, RNH203, MAS1, SEC10, RPS31, DPH5, TOS4, RPL37A, EMG1, PEX13, HCR1, NMT1, PWP1, NOP56, YLR198C,
PBA1, YLR202C, MSS51, SEC13, CPR6, YLR217W, RSA3, MAP1, RCK2, CQD2, NEJ1, SEC22, YLR269C, MCM5, DBP9, NNT1, YLR287C, RPS30A, GCD7, SFH1, PEX30, RPL38, NMA1, RPS25B, RPP0,
RPL26A, DIC1, YLR349W, NIT3, ILV5, ADE13, VPS38, DCR2, NMD4, CSR1, DUS4, RPL31B, BER1, INA1, URA4, RPN13, MAG2, CNA1, DIF1, CAR2, MRPL4, RPS1A, VMA6, RPL6B, FPR4,
PDP3, ERO1, ERG13, PGA3, TUB3, ATR1, DAT1, YML096W, GIM5, UTP14, PRE8, RPL6A, TCB3, ERV41, ORC1, RPS1B, YMD8, AMD1, YOX1, RPS18B, RPS17A, UNG1, SPT5, GLO1, YPT7,
CDC5, MIX17, AIM34, TAF4, CLU1, SOK2, EIS1, HOF1, ARP9, IMP2, MSN2, CCS1, ERB1, RNA14, AEP1, UBX4, MOT3, ABF2, SEC14, AIP1, UTP15, ATP25, MYO5, MGR3, ASC1,
YMR119W-A, ADE17, RPL15B, DLT1, RRB1, ERG29, GID8, RPL13B, TIF34, AIM36, EAR1, HSC82, GCV2, RPL36A, ROT1, SCJ1, GAS3, ERG8, FSH2, RNA1, RPL20A, FAA4, TIF11, SCS7, DSK2,
FCP1, HAS1, YMR290W-A, GSR1, LIP1, ADE4, UPA2, PRE5, ADH6, YMR321C, DAL82, RFA2, ZIM17, STB1, KRI1, MRPS18, YNL303W, RPS19B, RPL18B, TOS6, RFC3, PCL1, LTO1, MRPL17, RPA49,
SUI1, NAR1, ADE12, SRP1, RHO5, RPS3, NOP13, YNL174W, YNL165W, RPL42A, CUZ1, AAH1, KRE33, NCS2, DMA2, CYB5, YNL109W, YNL108C, OCA1, RPS7B, END3, RPL9B, YDJ1, ARP5, COG5,
LAP2, BCL1, HHT2, HHF2, PUB1, SIS1, DOM34, RPC34, LRO1, NRM1, URK1, SMM1, RCF2, YNR021W, MRPL50, CPR8, ZNG1, ABZ1, ARC35, MRPS12, DBP6, TRM112, POP2, NOP8, RIB4,
CDC33, HRT1, RPL25, MDH2, HRP1, RPS19A, RPL18A, MCH4, MDY2, WRS1, TRM10, MPD2, BRX1, MDM20, NUF2, HST1, RIB2, YOL057W, SPE2, YOL050C, NOP12, RPS15, PRE6, YOL036W, MDM38,
TSR4, CSI2, UTP23, TIR4, TIR2, BUB3, EXO1, AKR2, HIR2, CKB2, WHI2, DBP5, MSA1, SGO1, CDC21, TMA46, RKI1, SER1, MCA1, BFR1, YOR199W, YOR200W, MRM1, HIS3, YOR203W,
NOC2, STE4, YOR218C, ISU2, WTM2, WTM1, MGE1, RPL33B, ABP140, YOR248W, RPT4, GCD1, RPN8, DSE3, YTM1, CAF20, YOR277C, HEM4, YOR283W, RDL2, RRS1, MUM3, MBF1, YOR309C, NOP58,
DGK1, RPL20B, FAA1, PRO2, YOR331C, VMA4, RPA43, YOR342C, VTS1, PRT1, PRE10, SCP1, RAD17, RPS12, NDD1, NUD1, ATF1, SAM4, DIM1, KEL3, CUB1, YPL251W, RPL36B, YPL245W, HUT1,
SRP68, CIN2, HSP82, YPL238C, SUI3, NEW1, RPL1A, PCL8, CBP3, SRP72, RKM1, TPK2, AFT2, ETL1, RPL7B, YPL197C, NAB3, RTT10, CBC2, CUP9, MRPL40, MEX67, SVS1, TGS1, RPL33A,
YPL142C, COX11, RPL5, TAF14, SPC29, TFB2, MRP51, IDI1, PEX25, SSU1, GLR1, RPS6A, ELP3, BRO1, RPS9A, RPL21B, TIM50, ALD6, GRX5, MNN9, SVL3, SWI1, RQC2, LSP1, SUT2,
TIF5, RPL43A, YPR044C, TAH18, ARO7, RRP9, KRE6, GCV3, RBG1, PRP45, ADE1, KIN3, YAR075W, RPL32, MAP2, YBL077W, RPS8A, SHP1, FUI1, PRE7, HEK2, YBL028C, RPL19B, NCL1, HTA2,
HTB2, NTH2, HHF1, HHT1, ETR1, RFS1, UBC4, RPL19A, RFC5, SMC3, MRPL8, PEP8, MTR4, GYP6, KAR2, YFL013W-A, YLL044W

Microarray analysis - WT vs TF Deletion (indirect evidence; Reimand 2010, PMID 20385592). Strain BY4741; S288C; R1158. Condition: Standard YPD conditions Dataset ewxtracted from The Longhorn Array Database (LAD). Transcription factor gene deletion. Genes negatively regulated (319):
PHO3, PHO5, YBR124W, ADH5, PGI1, AAG1, KTA1, ATG22, AGP1, CIT2, PGK1, YCR013C, MATALPHA1, FIG2, BRE4, GLT1, YDL162C, RGT2, AHK1, YDL023C, GPM2, ATP16, BAP3, PST1, ARO1,
SAC3, YDR222W, LYS4, YDR239C, BUD26, CTA1, HSP78, YDR269C, PHM6, MRX10, ATP5, RAD34, YDR340W, ATP22, MOR1, MFA1, PHO8, ITR1, SAM2, YDR509W, YDR541C, HAT2, RIP1, GPP2, SHC1,
RAD4, BRR2, YER181C, YER188W, SNO3, SNZ3, THI5, AQY3, YFL040W, AGX1, YFL012W, SAP155, ZRT1, CLG1, YGL188C, ROG1, LIF1, AGA2, ERG4, UGA1, COX18, TPC1, VMA21, MEP1, YGR122C-A,
YGR139W, CHO2, QCR9, RTA1, YGR259C, TNA1, YGR290W, SPO11, DUR3, QCR10, INM1, PCL5, HXT1, YHR112C, SPL2, YHR145C, ENO2, CRG1, FLO5, PHO12, IMA3, PRM5, LYS12, FIS1, YRB2,
YIL060W, VHR1, YIL055C, YIL014C-A, DCG1, LYS1, NRE1, VTH2, REE1, NCA3, YJL017W, BNA1, CYC1, CBF1, MIR1, JSN1, ATP2, MET5, THI11, FRE2, HYM1, ASH1, YKL177W, YKL153W, SDH3,
MDH1, YNK1, YKL066W, ATP7, PLN1, KTR2, PCK1, UBP11, YLL067C, SDH2, RIX7, DNM1, AFB1, YLR041W, FRE8, OSW2, PET309, YLR152C, ASP3-1, YLR156W, ASP3-2, ASP3-3, YLR159W, ASP3-4, YLR161W,
BNA5, YLR232W, HAP1, RED1, BOP2, YLR278C, YLR282C, ATP14, CDA1, YLR334C, SPO77, GAS2, YLR345W, COX8, FMP27, NDI1, ZDS2, PML39, CAT2, PPZ1, YML003W, SPO20, FMS1, YMR046W-A, YMR052C-A,
YPK2, NDE1, YMR158C-A, RGM1, PFK2, COX7, TDA1, YMR315W, DDI2, SNO2, SNZ2, THI12, PRM1, MER1, YGP1, MEP2, VAC7, COX5A, IDH1, NCE103, EFM6, CIT1, ACC1, AGA1, LYS9,
HXT17, YOL166C, YOL163W, YOL162W, IMA2, HXT11, YOL134C, GAS4, NDJ1, SDD3, GPD2, TOS7, YOL013W-A, CYT1, NRT1, YOR072W, THI72, PEX27, ODC2, DSC3, OSW1, YOR302W, CPA1, PDR10, YOR338W,
TYE7, GDH1, YOR389W, ERR1, ERR2, ATP15, DIP5, MF(ALPHA)1, POC4, GDE1, CQD1, YPL088W, GCR1, LEE1, SSN3, SKS1, CTF19, IRC15, PDH1, PUF2, GDH3, FLC2, ERP2, YAR053W, PHO11,
YBL100C, ATP1, YBR012C, QDR3, YRO2, ARG3, YHC3, TDH1, SDH9, SDC25, YAR009C, YCL019W, YDR034C-C, YDR098C-A, YDR170W-A, YDR210C-C, YDR210W-A, YDR316W-A, YDR365W-B, YDR365W-A, YER138C, YER137C-A, YER159C-A, YGR038C-A, YGR038C-B,
YAR010C, YGR027W-A, YGR161C-C, YHL009W-B, YIL080W, YJR027W, YJR028W, YJR026W, YLR157C-A, YLR227W-A, YLR256W-A, YLR410W-A, YML040W, YMR045C, YNL284C-A, YNL054W-A, YOL103W-B, YOL103W-A, HXT12, YOR192C-A, YOR343W-B, YOR343W-A, YPL257W-A, YPL257W-B, YBL005W-A,
YBR012W-A, YBL101W-A, YBL101W-B, YBR012W-B, YCL020W, YDR261W-A, YFL002W-B, YGR161W-A, YGR161W-B, YHR214C-B, YHR214C-C, YJR029W, YLR410W-B, YML045W-A, YMR046C, YMR050C, YMR051C, YOR192C-B, YPR158W-B

Microarray analysis - wt vs TF mutant (indirect evidence; Fendt 2010, PMID 21119627). Strain S288c. Condition: YPD medium; mid-log phase. Genes negatively regulated (1390):
PAU8, SEO1, YAL065C, YAL064W, PHO3, VID24, CMD1, YSA1, RAD16, TKL2, TPS1, CKS1, MEC1, YBR137W, BMT2, ADH5, RTC2, YSW1, ARA1, TBS1, APD1, CNS1, SSE2, UMP1, ECM31,
SMP1, YPC1, NTC20, MED8, AIM4, FTH1, NGR1, MET8, SDS24, PYC2, PCS60, TDP1, YBR225W, SLX1, OM14, ABD1, AAG1, ERT1, THI2, VVS1, YBR242W, SPO23, MTC4, RIB5, MIC12,
SDH8, BIT2, UBX7, SAF1, YBR284W, HAB1, VBA2, MAL32, PAU24, COS2, GEX1, PBN1, KTA1, SPS22, GLK1, GID7, ATG22, GRX1, MXR2, STE50, HBN1, FRM2, AGP1, DCC1, STP22,
YCL001W-A, YCL001W-B, DFP3, ADY2, SRD1, BPH1, CTR86, YIH1, TVS1, ATG15, SSK22, SOL2, PTC6, AHC2, TRX3, KIN82, GIT1, YCR102C, PAU3, RDS1, AAD3, COS7, THI13, AAD4, ADY3,
YPD1, GYP7, PTP1, HBT1, FMP45, YDL218W, GDH2, UGA4, YCX1, HEM3, RTN2, MGT1, YDL199C, SNF3, INH1, AIR2, UGA3, UGX2, STE7, MSH5, ATG9, SCM3, RGT2, STF1, YDL124W,
SNA4, YFH1, IWR1, YDL114W, TMA17, QRI7, SNU23, UBX3, LUC7, YDL086W, NDE2, YET3, COX9, RAD59, YDL057W, MCH1, PBP4, KNH1, FAD1, PRM7, YDL038C, BSC1, MRX9, DIA3, GPD1,
GPM2, RPN4, APC11, ATP16, NTH1, SOK1, GAL3, SNQ2, MLG1, ATG31, RAD28, PST2, LYS14, ARO3, YDR042C, NRG1, PST1, TGL2, UBC5, TPS2, SED1, PET100, AFR1, SLU7, YDR109C,
KIN1, ECM18, SWF1, MTC5, YDR131C, MRX16, MTQ2, PEX7, KGD2, CTH1, CWC15, STB3, HSP42, ARG82, UBC1, SDH4, SND1, HST4, REF2, COQ4, AHA1, ADR1, RAD9, SPR28, GTB1,
CRF1, COX20, HEM1, AMD2, YDR248C, MET32, RMD5, HSP78, YAP6, YDR262W, PEX10, CCC2, DON1, MRX10, ZIP1, INM2, HDA2, ATP5, PFU1, PIB1, HIM1, YFT2, TIM11, PEP7, IRC3,
YPS7, ATP22, GGA1, ESF1, ATP17, ARO10, ATO3, IAT4, URH1, DIT1, BNA7, APT2, TSA2, MRPL28, JIP4, YDR476C, PEX29, CWC21, VPS60, PKH1, VPS3, PLM2, SPG3, GMC1, GNP1,
GRX2, EMI2, FPR2, SPS1, SNA2, QCR7, APA2, HSP31, STL1, IRC4, YDR541C, YEL073C, DSF1, HPA3, SIT1, PRB1, PCM1, SDD1, PAU2, GLY1, YEF1, CYC7, ECM10, RIP1, UBC8,
VAB2, YEA4, PAC2, YER010C, PRP22, YAT2, MIG3, ZRG8, YER034W, EDC2, PHM8, KRE29, YEN1, MXR1, ERG28, ACA1, HOM3, PIC2, FCY21, FCY22, GPP2, VHR2, RRT13, MRX1, YER079W,
LDM1, IES5, SHC1, AST2, SSA4, MAM1, SLX8, VFA1, COM2, PMD1, YER137C, RTR1, MAG1, UBP5, FTR1, SCC4, SPI1, YER158C, BUR6, RAD4, GCG1, RPH1, TMT1, DMC1, FMP10,
PUG1, YER187W, COS4, DDI3, SNO3, SNZ3, AGP3, AQY3, DAK2, ALR2, FMP32, OTU1, LAM5, AGX1, CAK1, PAU5, LPD1, HSP12, YFL012W, HXT10, MSH4, YPI1, FAR7, MIC19, DCV1,
IGD1, YFR018C, ROG3, PES4, QCR6, SAP155, IRC6, CNN1, KGD4, RPN12, COS12, YGL262W, YPS5, YGL258W-A, ZRT1, HFM1, PDE1, EMC4, YGL230C, SAP4, VID30, SDT1, MDM34, CLG1, POX1,
COX13, COX4, YGL185C, STR3, ATG1, TOS3, MPT5, SPO74, CUP2, SUT1, ARI1, AMS1, LYS5, RRT6, YGL138C, MRM2, CWC23, GPG1, ARO5, YGL114W, YGL108C, VPS73, TOS8, VPS45, NBP35,
LIF1, MMS2, YGL081W, KXD1, HSF1, AFT1, SGF73, PKP2, GEP7, SDS23, PRM8, MST27, RIM8, PNC1, VIR1, JAC1, PDR1, PMC1, RPN14, TFG2, STF2, UGA1, GSC2, NQM1, YGR045C,
TAM41, UFD1, FMP48, MCO32, MUP1, PEF1, SPR3, VHT1, GID10, YGR067C, ROM1, MRPL25, PAC10, YGR079W, CTT1, TPC1, ASK10, GTF1, CLD1, SHY1, MEP1, YGR127W, YGR130C, PEX4, TPO2,
VPS62, BTN2, THI4, ECL1, GTO1, RTS3, PSD2, QCR9, FYV8, SNG1, YGR201C, YCH1, RTA1, CCH1, AZR1, AMA1, YHB1, MIC26, SPG1, YGR237C, PEX21, MPC3, SOL4, RIE1, ENO1,
GND2, RAD2, TNA1, HUA1, YGR273C, CWC22, YOR1, MAL13, COS8, ARN2, DFP4, ARN1, MUP3, VMR1, GUT1, RIM101, YHL026C, RIM4, DUR3, YHL012W, PRS3, ETP1, YHL008C, SHU1, HSE1,
QCR10, STP2, SOD2, YHR022C, YHI9, SLT2, YHR033W, DOG1, INM1, YHK8, COX6, YHR054C, CPR2, PCL5, PPE1, YHR078W, KSP1, RTC3, HXT1, HXT5, PAL2, BIG1, GRE3, TRR2, UBA4,
YHR112C, CIA2, ANS1, SPL2, ARO9, YHR138C, SPS100, YHR140W, PEX28, REC104, TDA11, PEX18, YAP1801, FMO1, ROF1, SSP1, NVJ1, AIM18, CRG1, YHR210C, YHR213W, IMD2, PAU14, VTH1, IMA3,
CSS1, SMU2, POT1, GUT2, VPR1, SLN1, ATG32, REV7, OM45, KGD1, QDR1, PRM5, SDP1, YIL108W, PFK26, XBP1, SGA1, FYV10, BMT5, YIL092W, AIM19, CAB2, RCI37, SPO22, HOP1,
RNR3, YIL060W, RGI2, YIL055C, SYG1, MET30, PIG2, PKP1, PRM2, CST6, BCY1, ATG45, YKE4, VID28, YIL014C-A, PDR11, NAS2, CFD1, SGN1, MPH1, EGH1, STS1, MET28, YAP5, INA22,
MND2, YVH1, NRE1, IRC24, HYR1, YPS6, YIR042C, HXT9, YJL206C, ATG36, KRE9, ASG7, QCR8, TPK1, YJL163C, FMP33, PIR5, HSP150, FBP26, SNA3, DAS1, SMT1, YAK1, GLG2, YJL132W,
URA2, NCA3, PRM10, YJL107C, GSM1, MEF2, GSH1, CHS6, RNR2, PET130, TPH3, COX16, SAG1, APL1, MHO1, ESS1, TES1, BNA1, RAD26, HUL4, MLO127, VPS55, TAH11, CYC1, UTR1,
OSM1, RAD7, HIT1, YJR056C, PTK2, MNN14, MIR1, BNA2, YJR079W, AIM24, EAF6, BIR1, SFC1, YJR096W, VPS25, URA8, LIH1, CPA2, PXP2, JHD2, ATP2, STR2, SGM1, TTI2, YJR149W,
DAN1, DAN4, AAD10, YKL222C, MCH2, FRE2, JEN1, YRA2, CBT1, PEX1, SDS22, HYM1, PXA2, SPE1, STE3, NNK1, PIR3, YKL162C, KDX1, RCN1, NNR2, MCR1, SDH1, AVT3, MRP8,
SDH3, SSH4, DGR2, HAP4, YKL107W, APE1, SRX1, MDH1, SMY1, OSI1, YKL069W, YNK1, YET1, MNR2, BLI1, MPE1, SFK1, LPX2, TFA1, GPX1, URA6, SKA1, CDC16, ATP7, ARC19,
UFD4, YKR005C, FPT1, YKR015C, MIC60, HEL1, YKR018C, NTR2, UTH1, PLN1, FMP46, TRK2, TFA2, OAF3, CCP1, BET3, MET1, YKR075C, ECM4, MSA2, VPS501, SRL3, PTR2, PCK1, UBP11,
SIR1, PAU18, MMP1, GTT2, HSU1, JLP1, YLL056C, YCT1, YLL053C, FRE6, RNP1, SDH2, UBI4, FRA1, ISA1, HSP104, POM33, KNS1, YEH1, LMO1, DNM1, YLR001C, CMS1, THI73, SSL1,
SSK1, NSE1, LOT6, YLR012C, IZH3, SNF7, YLR030W, YLR031W, COX12, AFB1, EMA19, OSW2, MNL2, XYL2, LAM6, BUD20, EMP46, GIS3, ICT1, APC9, REX3, YLR108C, CLF1, YPS3, SLX4,
TIS11, GID11, PCD1, YLR152C, UPS2, APS1, IDP2, TFS1, UPS1, NCW2, HMX1, CRR1, FRE1, IFH1, YLR225C, ADY4, BNA5, THI7, IRC20, SSP120, SYM1, NDL1, BOP2, DCS1, CMG1,
PIG1, RSO55, COQ11, ATP14, YLR297W, ECM38, CDA1, CDA2, ATG39, CWC24, PEX30, YLR326W, TMA10, YLR345W, CIS1, LUG1, ATG33, STE11, ARC18, STP3, FBP1, REH1, CCW14, ART10, CST9,
COX8, SFP1, CTR3, PUN1, DCK1, ATG17, CAR2, YLR460C, PAU4, YML131W, ERO1, MSC1, PHO84, NDI1, YML119W, NGL3, TSL1, TAF13, RPM2, AIM33, CPR3, WAR1, HUG1, CYB2, YML053C,
GAL80, PRM6, CAT2, AMD1, RCF1, NSE5, UBX2, RAD33, YAP1, VRL1, PLB1, ADI1, ERG5, SPO20, FMS1, MAC1, MSS1, CSI1, PEX12, YMR027W, RSF1, RCH1, SUB1, YET2, ARA2,
ARG80, FAR3, STB2, AAC1, ARG7, AEP1, NAT4, IRC21, YMR085W, YMR090W, SNO1, SNZ1, MTG1, SRT1, LAF1, YPK2, SPG4, HFD1, EUC1, YMR114C, SHH3, NCW1, JLP2, PSO2, CIN4,
RIM11, NDE1, TPP1, ALD3, ALD2, HOT1, YMR181C, RGM1, ADD37, SPG5, YMR196W, VTI1, ROT1, YMR206W, MRE11, FUS2, TRI1, ADG3, GAD1, GTO3, HOR7, URA10, PRM15, CAT8, ABZ2,
TDA1, JNM1, GSR1, YME2, FKS3, GLC8, YMR315W, DIA1, YMR317W, SNO4, ERR3, AAD14, PFA3, HXT14, BXI1, RIM21, MSB3, CUS2, MET2, GOR1, ALP1, BSC4, TEX1, RAD50, NAR1,
YTP1, YNL234W, JJJ1, ATG4, PEX17, YNL208W, SPS19, NNR1, YNL195C, YNL194C, DUG3, SWT21, PBR1, RHO5, YNL165W, YNL162W-A, YGP1, IGO1, NSG2, ALF1, YNL146W, EAF7, YNL134C, FYV6, TEP1,
ESBP6, NAF1, MLS1, YNL115C, MET4, MIC27, YPT53, YNL092W, MLF3, AQR1, MTQ1, POR1, COX5A, BOP3, YNL040W, NCE103, SIW14, EFM6, PBI2, HEF3, SPO1, IDP3, LST8, PET8, CIT1,
ATO2, SWM2, VPS27, ATG3, RCF2, SOL1, EGO4, MSO1, BIO5, BIO4, BIO3, FRE4, YNR064C, YNR065C, YNR068C, BSC5, PDR18, YNR071C, AIF1, BDS1, YOL163W, YOL162W, CSS3, ENB1, HPF1,
ZPS1, FRE7, GRE2, PEX11, GAS4, MDH2, TRM13, SMF1, RRI2, PTH4, NDJ1, IZH4, SPO21, HAL9, PHM7, ATG34, ATG19, YOL075C, SDH5, MAM3, GPD2, ARG1, THI20, PSH1, DDR2,
RRT8, LDS2, NTG2, YOL036W, OPI10, LAG2, TAT2, TLG2, ESC8, CMK2, PLB3, YSP3, DNL4, TSR3, TIR2, YOR012W, YOR019W, DDL1, AHC1, STI1, CIN5, PEP12, GLO4, TMC1, LPL1,
YOR062C, YNG1, CYT1, NRT1, CRC1, RGS2, YOR111W, CIM1, GCY1, IAH1, ORT1, BAG7, RUP1, MDM32, SPP2, ATG40, YRR1, DDP1, YRM1, DCS2, MPC54, GSP2, YOR186W, THI72, PEX27,
LIP5, HIS3, PTP2, SAS5, SPR2, AIM41, RCN2, ODC2, DSC3, HER1, MCP1, HES1, YOR238W, ESA1, DGA1, HNT3, GPN2, MOD5, RIM20, RDL1, YOR289W, YOR292C, BUD7, MCH5, COT1,
PDR10, TEA1, YOR338W, UBC11, TYE7, PYK2, CIN1, HAP5, PDE2, ALD4, ATF1, RDR1, FIT2, PHR1, FDH1, YOR389W, PAU21, YPL278C, YPL277C, SAM3, PBI1, MDL2, DIP5, FUM1, CUB1,
YPL257W, ATG41, YPL247C, HSP82, YAR1, USV1, YPL229W, CET1, GRE1, FMP40, FLC1, PCL8, THI6, PGC1, HRR25, TPK2, AFT2, CSM4, OXR1, RSA1, GUP2, POS5, MF(ALPHA)1, UIP4, CTI6,
PPQ1, CUP9, OYE3, DAP1, REV3, SET6, PET20, PRM4, PEP4, PXA1, ISU1, ODC1, SPO19, RNY1, DBP1, CAR1, GDE1, CQD1, DPC25, ATG21, SSU1, RLM1, YPL088W, YDC1, ATP4,
GCR1, MUK1, HTC1, MFM1, GRX5, PDR12, LEE1, OAZ1, SRL4, SKS1, RMI1, IRC15, TAF3, NCR1, SNF8, CIT3, HAL1, ICL2, REC8, HAA1, YPR015C, ATP20, EAF3, ATH1, CSR2,
ERV2, TIP41, ATG11, YMC1, JID1, ROX1, YPR071W, MRL1, GRS2, MDM36, SUA7, ASR1, TMH18, RGC1, HOB2, YPR127W, TAZ1, ASN1, YPR148C, SUE1, PIN3, TDA6, YPR172W, GDB1, QCR2,
HPA2, YPR196W, ARR2, GDH3, BDH2, CNE1, ACS1, FLC2, GEM1, CLN3, CYC3, YAL037W, FUN19, FRT2, PSK1, NTG1, SPO7, FUN14, SSA1, VPS8, CDC15, PAU7, DFP1, UIP3, YAT1,
SWH1, YAR068W, PHO11, IMD1, PAU9, MIX23, ROX3, SCS22, HOI1, PET112, ATG8, SEF1, PRX1, IAI11, YBL055C, MOH1, COR1, ECM13, FUI1, MRPL16, RIB1, PET9, YBL029C-A, HAP3, APN2,
ACH1, NTH2, RCR1, UGA2, YBR013C, GAL7, FUR4, SCO2, PDX3, ATP3, FIG1, QDR3, GIP1, ZTA1, FMP23, REG2, YRO2, MRX18, YBR062C, CNM1, NRG2, TIP1, BAP2, TAT1, YBR071W,
HSP26, ECM8, YBR085C-A, SIP4, ALY2, IML2, PRY1, ARG2, YJL068C, MPM1, ZAP1, TDH1, UBX6, SDH9, LOH1, SNX4, YAL067W-A, YCL012C, IMP21, YER053C-A, YFL041W-A, YGL007C-A, YHL048C-A, YHR212W-A, MCO6,
YKL068W-A, DPA10, GIP2, YNL277W-A, YOL164W-A, MIP6, MCO10, YOR032W-A, YOR381W-A, YPL119C-A, YAL016C-B, YAL063C-A, YJL077W-B, YHR214C-D, YPR159C-A

Microarray analysis - wt vs TF mutant (indirect evidence; Fendt 2010, PMID 21119627). Strain S288c. Condition: YPD medium; mid-log phase. Genes positively regulated (446):
SHE3, ICS2, GDT1, MSI1, DUR12, ALG7, GPX2, ISW1, TSC10, EFM2, CTP1, MAL33, CHA1, VAC17, MRC1, HIS4, YCL021W-A, YCL002C, ELO2, YCR043C, ARE1, HCM1, ERS1, SOR2, LRG1,
HO, YDL211C, DLD2, DLD1, FAP7, CDC9, DHH1, YDL159W-A, CMR1, CLB3, PCL2, TRM3, PMT1, PMT5, RPL13A, BDF2, UBC9, RPL4B, GCV1, DAS2, YDR034C-A, VTC5, TMN2, PDS1, VBA4,
MKC7, SWI5, UME6, EXG2, SRP101, GPI11, RSC3, RAD34, ASP1, YCG1, SPC110, SAC7, SXM1, HPT1, ADE8, ERD1, GPI19, YHP1, EUG1, SPS2, YEL075C, DLD3, CIN8, POL5, TCA17,
GDA1, UTR2, ANP1, GEA2, URA3, MMS21, EAF5, GTT3, MIT1, MNN1, PMI40, BIM1, GAL83, FIR1, HIS1, CEM1, ICL1, ICP55, SER3, SHO1, DSE1, MYG1, YFL067W, FRS2, GAT1,
DEG1, GCN20, CDC14, RRT5, IRC7, ADE57, VRG4, SKI8, VAM7, MCM6, DSD1, TPN1, SAE2, RPL9A, SCS3, CDC20, TAF6, YGK1, SEH1, SRM1, PAN2, SCY1, PUS2, TIF4632, SCW11,
ALK1, KAP122, PEX31, ORM1, ADE6, ENV11, UTP22, ESP1, TEL2, CLB1, CLB6, VSB1, TIF4631, CIR1, SER2, TOS2, WSC4, LAG1, ARD1, ECM12, RRM3, SMF2, GIC1, DYS1, GGA2,
TOM71, EPT1, NSG1, SPO16, KEL1, SPC97, AIM20, SIM1, RPI1, HIS5, POR2, MAM33, BAR1, PRI1, GAT4, RPR2, FLO11, MRS1, DAL1, DAL4, DCG1, DAL7, DAL3, YJL213W, PHO90,

Systematic name: YKR099W
Product: Bas1p
